Members of one enzyme class:

- methanol dehydrogenase. methanol + NAD(+) = formaldehyde + NADH + H(+)
- cyclohexanol dehydrogenase. cyclohexanol + NAD(+) = cyclohexanone + NADH + H(+)
- Transferred entry: 1.1.1.348 ((3R)-2'-hydroxyisoflavanone reductase) and 4.2.1.139 (pterocarpan synthase)
- codeinone reductase (NADPH). codeine + NADP(+) = codeinone + NADPH + H(+)
- salutaridine reductase (NADPH). (7S)-salutaridinol + NADP(+) = salutaridine + NADPH + H(+)
- Transferred entry: 2.5.1.46 (deoxyhypusine synthase)
- D-arabinitol 2-dehydrogenase. D-arabinitol + NAD(+) = D-ribulose + NADH + H(+)
- galactitol-1-phosphate 5-dehydrogenase. galactitol 1-phosphate + NAD(+) = keto-D-tagatose 6-phosphate + NADH + H(+)
- tetrahydroxynaphthalene reductase. scytalone + NADP(+) = naphthalene-1,3,6,8-tetrol + NADPH + H(+)
- Transferred entry: 1.5.1.33 (pteridine reductase)
- (S)-carnitine 3-dehydrogenase. (S)-carnitine + NAD(+) = 3-dehydrocarnitine + NADH + H(+)
- mannitol dehydrogenase. D-mannitol + NAD(+) = D-mannose + NADH + H(+)
- fluoren-9-ol dehydrogenase. (1) 9H-fluoren-9-ol + NADP(+) = 9H-fluoren-9-one + NADPH + H(+). (2) 9H-fluoren-9-ol + NAD(+) = 9H-fluoren-9-one + NADH + H(+)
- 4-(hydroxymethyl)benzenesulfonate dehydrogenase. 4-(hydroxymethyl)benzenesulfonate + NAD(+) = 4-formylbenzenesulfonate + NADH + H(+)
- 6-hydroxyhexanoate dehydrogenase. 6-hydroxyhexanoate + NAD(+) = 6-oxohexanoate + NADH + H(+)
- 3-hydroxypimeloyl-CoA dehydrogenase. 3-hydroxy-6-carboxyhexanoyl-CoA + NAD(+) = 3-oxo-6-carboxyhexanoyl-CoA + NADH + H(+)
- sulcatone reductase. sulcatol + NAD(+) = sulcatone + NADH + H(+)
- sn-glycerol-1-phosphate dehydrogenase. (1) sn-glycerol 1-phosphate + NAD(+) = dihydroxyacetone phosphate + NADH + H(+). (2) sn-glycerol 1-phosphate + NADP(+) = dihydroxyacetone phosphate + NADPH + H(+)
- 4-hydroxythreonine-4-phosphate dehydrogenase. 4-(phosphooxy)-L-threonine + NAD(+) = 3-amino-2-oxopropyl phosphate + CO2 + NADH
- 1,5-anhydro-D-fructose reductase. 1,5-anhydro-D-glucitol + NADP(+) = 1,5-anhydro-D-fructose + NADPH + H(+)
- L-idonate 5-dehydrogenase [NAD(P)(+)]. (1) L-idonate + NAD(+) = 5-dehydro-D-gluconate + NADH + H(+). (2) L-idonate + NADP(+) = 5-dehydro-D-gluconate + NADPH + H(+)
- 3-methylbutanal reductase. (1) 3-methylbutan-1-ol + NADP(+) = 3-methylbutanal + NADPH + H(+). (2) 3-methylbutan-1-ol + NAD(+) = 3-methylbutanal + NADH + H(+)
- dTDP-4-dehydro-6-deoxyglucose reductase. (1) dTDP-alpha-D-fucose + NAD(+) = dTDP-4-dehydro-6-deoxy-alpha-D-glucose + NADH + H(+). (2) dTDP-alpha-D-fucose + NADP(+) = dTDP-4-dehydro-6-deoxy-alpha-D-glucose + NADPH + H(+)
- 1-deoxy-D-xylulose-5-phosphate reductoisomerase. 2-C-methyl-D-erythritol 4-phosphate + NADP(+) = 1-deoxy-D-xylulose 5-phosphate + NADPH + H(+)
- 2-(R)-hydroxypropyl-CoM dehydrogenase. (R)-2-hydroxypropyl-coenzyme M + NAD(+) = 2-oxopropyl-coenzyme M + NADH + H(+)
- 2-(S)-hydroxypropyl-CoM dehydrogenase. (S)-2-hydroxypropyl-coenzyme M + NAD(+) = 2-oxopropyl-coenzyme M + NADH + H(+)
- 3beta-hydroxysteroid 3-dehydrogenase. a 3beta-hydroxysteroid + NADP(+) = a 3-oxosteroid + NADPH + H(+)
- GDP-L-fucose synthase. GDP-beta-L-fucose + NADP(+) = GDP-4-dehydro-alpha-D-rhamnose + NADPH + H(+)
- D-2-hydroxyacid dehydrogenase (NADP(+)). a (2R)-2-hydroxycarboxylate + NADP(+) = a 2-oxocarboxylate + NADPH + H(+)
- vellosimine dehydrogenase. 10-deoxysarpagine + NADP(+) = vellosimine + NADPH + H(+)
- 2,5-didehydrogluconate reductase (2-dehydro-D-gluconate-forming). 2-dehydro-D-gluconate + NADP(+) = 2,5-didehydro-D-gluconate + NADPH + H(+)
- (+)-trans-carveol dehydrogenase. (1R,5S)-carveol + NAD(+) = (S)-carvone + NADH + H(+)
- serine 3-dehydrogenase (NADP(+)). L-serine + NADP(+) = aminoacetaldehyde + CO2 + NADPH
- 3beta-hydroxy-5beta-steroid dehydrogenase. 3beta-hydroxy-5beta-pregnane-20-one + NADP(+) = 5beta-pregnan-3,20-dione + NADPH + H(+)
- 3beta-hydroxy-5alpha-steroid dehydrogenase. 3beta-hydroxy-5alpha-pregnane-20-one + NADP(+) = 5alpha-pregnane-3,20-dione + NADPH + H(+)
- (R)-3-hydroxyacid-ester dehydrogenase. ethyl (R)-3-hydroxyhexanoate + NADP(+) = ethyl 3-oxohexanoate + NADPH + H(+)
- (S)-3-hydroxyacid-ester dehydrogenase. ethyl (S)-3-hydroxyhexanoate + NADP(+) = ethyl 3-oxohexanoate + NADPH + H(+)
- GDP-4-dehydro-6-deoxy-D-mannose reductase. (1) GDP-alpha-D-rhamnose + NAD(+) = GDP-4-dehydro-alpha-D-rhamnose + NADH + H(+). (2) GDP-alpha-D-rhamnose + NADP(+) = GDP-4-dehydro-alpha-D-rhamnose + NADPH + H(+)
- quinate/shikimate dehydrogenase [NAD(P)(+)]. (1) L-quinate + NADP(+) = 3-dehydroquinate + NADPH + H(+). (2) L-quinate + NAD(+) = 3-dehydroquinate + NADH + H(+). (3) shikimate + NADP(+) = 3-dehydroshikimate + NADPH + H(+). (4) shikimate + NAD(+) = 3-dehydroshikimate + NADH + H(+)
- methylglyoxal reductase (NADPH). (S)-lactaldehyde + NADP(+) = methylglyoxal + NADPH + H(+)
- S-(hydroxymethyl)glutathione dehydrogenase. (1) S-(hydroxymethyl)glutathione + NADP(+) = S-formylglutathione + NADPH + H(+). (2) S-(hydroxymethyl)glutathione + NAD(+) = S-formylglutathione + NADH + H(+)
- 3''-deamino-3''-oxonicotianamine reductase. (1) 2'-deoxymugineate + NADP(+) = 3''-deamino-3''-oxonicotianamine + NADPH + H(+). (2) 2'-deoxymugineate + NAD(+) = 3''-deamino-3''-oxonicotianamine + NADH + H(+)
- isocitrate--homoisocitrate dehydrogenase. (1) D-threo-isocitrate + NAD(+) = 2-oxoglutarate + CO2 + NADH. (2) (2R,3S)-homoisocitrate + NAD(+) = 2-oxoadipate + CO2 + NADH
- D-arabinitol dehydrogenase (NADP(+)). (1) D-arabinitol + NADP(+) = D-xylulose + NADPH + H(+). (2) D-arabinitol + NADP(+) = D-ribulose + NADPH + H(+)
- xanthoxin dehydrogenase. 2-cis,4-trans-xanthoxin + NAD(+) = 2-cis-(+)-abscisic aldehyde + NADH + H(+)
- sorbose reductase. D-sorbitol + NADP(+) = keto-L-sorbose + NADPH + H(+)
- 4-phosphoerythronate dehydrogenase. 4-phospho-D-erythronate + NAD(+) = (R)-3-hydroxy-2-oxo-4-phosphooxybutanoate + NADH + H(+)
- 2-hydroxymethylglutarate dehydrogenase. (S)-2-hydroxymethylglutarate + NAD(+) = 2-formylglutarate + NADH + H(+)
- 1,5-anhydro-D-fructose reductase (1,5-anhydro-D-mannitol-forming). 1,5-anhydro-D-mannitol + NADP(+) = 1,5-anhydro-D-fructose + NADPH + H(+)
- Deleted entry
- chlorophyll(ide) b reductase. (1) 7(1)-hydroxychlorophyllide a + NAD(+) = chlorophyllide b + NADH + H(+). (2) 7(1)-hydroxychlorophyllide a + NADP(+) = chlorophyllide b + NADPH + H(+)
- momilactone-A synthase. (1) 3beta-hydroxy-9beta-pimara-7,15-dien-19,6beta-olide + NAD(+) = momilactone A + NADH + H(+). (2) 3beta-hydroxy-9beta-pimara-7,15-dien-19,6beta-olide + NADP(+) = momilactone A + NADPH + H(+)
- dihydrocarveol dehydrogenase. dihydrocarveol + NAD(+) = dihydrocarvone + NADH + H(+)
- limonene-1,2-diol dehydrogenase. (1) (1R,2R,4S)-limonene-1,2-diol + NAD(+) = (1R,4S)-1-hydroxylimonen-2-one + NADH + H(+). (2) (1S,2S,4R)-limonene-1,2-diol + NAD(+) = (1S,4R)-1-hydroxylimonen-2-one + NADH + H(+)
- 3-hydroxypropionate dehydrogenase (NADP(+)). 3-hydroxypropanoate + NADP(+) = 3-oxopropanoate + NADPH + H(+)
- malate dehydrogenase [NAD(P)(+)]. (1) (S)-malate + NAD(+) = oxaloacetate + NADH + H(+). (2) (S)-malate + NADP(+) = oxaloacetate + NADPH + H(+)
- NADP-retinol dehydrogenase. all-trans-retinol + NADP(+) = all-trans-retinal + NADPH + H(+)
- D-arabitol-phosphate dehydrogenase. D-arabinitol 1-phosphate + NAD(+) = D-xylulose 5-phosphate + NADH + H(+)
- 2,5-diamino-6-(ribosylamino)-4(3H)-pyrimidinone 5'-phosphate reductase. (1) 2,5-diamino-6-(1-D-ribitylamino)pyrimidin-4(3H)-one 5'-phosphate + NAD(+) = 2,5-diamino-6-(1-D-ribosylamino)pyrimidin-4(3H)-one 5'-phosphate + NADH + H(+). (2) 2,5-diamino-6-(1-D-ribitylamino)pyrimidin-4(3H)-one 5'-phosphate + NADP(+) = 2,5-diamino-6-(1-D-ribosylamino)pyrimidin-4(3H)-one 5'-phosphate + NADPH + H(+)
- diacetyl reductase [(R)-acetoin forming]. (R)-acetoin + NAD(+) = diacetyl + NADH + H(+)
- diacetyl reductase [(S)-acetoin forming]. (S)-acetoin + NAD(+) = diacetyl + NADH + H(+)
- UDP-glucuronic acid oxidase (UDP-4-keto-hexauronic acid decarboxylating). UDP-alpha-D-glucuronate + NAD(+) = UDP-beta-L-threo-pentopyranos-4-ulose + CO2 + NADH
- S-(hydroxymethyl)mycothiol dehydrogenase. S-(hydroxymethyl)mycothiol + NAD(+) = S-formylmycothiol + NADH + H(+)
- D-xylose reductase [NAD(P)H]. (1) xylitol + NAD(+) = D-xylose + NADH + H(+). (2) xylitol + NADP(+) = D-xylose + NADPH + H(+)
- sulfopropanediol 3-dehydrogenase. (2R)-3-sulfopropanediol + 2 NAD(+) + H2O = (2R)-3-sulfolactate + 2 NADH + 3 H(+)
- phosphonoacetaldehyde reductase (NADH). 2-hydroxyethylphosphonate + NAD(+) = phosphonoacetaldehyde + NADH + H(+)
- (S)-sulfolactate dehydrogenase. (2S)-3-sulfolactate + NAD(+) = 3-sulfopyruvate + NADH + H(+)
- (S)-1-phenylethanol dehydrogenase. (S)-1-phenylethanol + NAD(+) = acetophenone + NADH + H(+)
- 2-hydroxy-4-carboxymuconate semialdehyde hemiacetal dehydrogenase. 4-carboxy-2-hydroxymuconate semialdehyde hemiacetal + NADP(+) = 2-oxo-2H-pyran-4,6-dicarboxylate + NADPH + H(+)
- sulfoacetaldehyde reductase (NADPH). 2-hydroxyethane-1-sulfonate + NADP(+) = sulfoacetaldehyde + NADPH + H(+)
- Transferred entry: 1.14.14.95 (germacrene A hydroxylase)
- 11-cis-retinol dehydrogenase. 11-cis-retinol--[retinol-binding protein] + NAD(+) = 11-cis-retinal--[retinol-binding protein] + NADH + H(+)
- L-galactose 1-dehydrogenase. L-galactose + NAD(+) = L-galactono-1,4-lactone + NADH + H(+)
- perakine reductase. raucaffrinoline + NADP(+) = perakine + NADPH + H(+)
- eugenol synthase. eugenol + a carboxylate + NADP(+) = a coniferyl ester + NADPH
- isoeugenol synthase. (E)-isoeugenol + acetate + NADP(+) = (E)-coniferyl acetate + NADPH
- benzil reductase [(S)-benzoin forming]. (S)-benzoin + NADP(+) = benzil + NADPH + H(+)
- benzil reductase [(R)-benzoin forming]. (R)-benzoin + NADP(+) = benzil + NADPH + H(+)
- (-)-endo-fenchol dehydrogenase. (1) (1S,2S,4R)-endo-fenchol + NAD(+) = (1S,4R)-fenchone + NADH + H(+). (2) (1S,2S,4R)-endo-fenchol + NADP(+) = (1S,4R)-fenchone + NADPH + H(+)
- (+)-thujan-3-ol dehydrogenase. (1) (+)-thujan-3-ol + NADP(+) = (+)-thujan-3-one + NADPH + H(+). (2) (+)-thujan-3-ol + NAD(+) = (+)-thujan-3-one + NADH + H(+)
- 8-hydroxygeraniol dehydrogenase. (6E)-8-hydroxygeraniol + 2 NADP(+) = (6E)-8-oxogeranial + 2 NADPH + 2 H(+)
- sepiapterin reductase (L-threo-7,8-dihydrobiopterin forming). (1) L-threo-7,8-dihydrobiopterin + NADP(+) = L-sepiapterin + NADPH + H(+). (2) L-threo-tetrahydrobiopterin + 2 NADP(+) = 6-pyruvoyl-5,6,7,8-tetrahydropterin + 2 NADPH + 2 H(+)
- zerumbone synthase. 10-hydroxy-alpha-humulene + NAD(+) = zerumbone + NADH + H(+)
- 5-exo-hydroxycamphor dehydrogenase. (1R,4R,5R)-5-hydroxycamphor + NAD(+) = (1R,4R)-bornane-2,5-dione + NADH + H(+)
- nicotine blue oxidoreductase. (1) 3,3'-bipyridine-2,2',5,5',6,6'-hexol + NADP(+) = (E)-2,2',5,5'-tetrahydroxy-6H,6'H-(3,3'-bipyridinylidene)-6,6'-dione + NADPH + 3 H(+). (2) 3,3'-bipyridine-2,2',5,5',6,6'-hexol + NAD(+) = (E)-2,2',5,5'-tetrahydroxy-6H,6'H-(3,3'-bipyridinylidene)-6,6'-dione + NADH + 3 H(+)
- 2-deoxy-scyllo-inosamine dehydrogenase. (1) 2-deoxy-scyllo-inosamine + NADP(+) = 3-amino-2,3-dideoxy-scyllo-inosose + NADPH + H(+). (2) 2-deoxy-scyllo-inosamine + NAD(+) = 3-amino-2,3-dideoxy-scyllo-inosose + NADH + H(+)
- very-long-chain 3-oxoacyl-CoA reductase. a very-long-chain (3R)-3-hydroxyacyl-CoA + NADP(+) = a very-long-chain 3-oxoacyl-CoA + NADPH + H(+)
- secoisolariciresinol dehydrogenase. (-)-secoisolariciresinol + 2 NAD(+) = (-)-matairesinol + 2 NADH + 2 H(+)
- chanoclavine-I dehydrogenase. chanoclavine-I + NAD(+) = chanoclavine-I aldehyde + NADH + H(+)
- decaprenylphospho-beta-D-erythro-pentofuranosid-2-ulose 2-reductase. trans,octa-cis-decaprenylphospho-beta-D-arabinofuranose + NAD(+) = trans,octa-cis-decaprenylphospho-beta-D-erythro-pentofuranosid-2-ulose + NADH + H(+)
- methylecgonone reductase. ecgonine methyl ester + NADP(+) = ecgonone methyl ester + NADPH + H(+)
- UDP-N-acetyl-2-amino-2-deoxyglucuronate dehydrogenase. UDP-2-acetamido-2-deoxy-alpha-D-glucuronate + NAD(+) = UDP-2-acetamido-2-deoxy-alpha-D-ribo-hex-3-uluronate + NADH + H(+)
- UDP-N-acetyl-D-mannosamine dehydrogenase. UDP-N-acetyl-alpha-D-mannosamine + 2 NAD(+) + H2O = UDP-N-acetyl-alpha-D-mannosaminouronate + 2 NADH + 3 H(+)
- L-2-hydroxycarboxylate dehydrogenase (NAD(+)). a (2S)-2-hydroxycarboxylate + NAD(+) = a 2-oxocarboxylate + NADH + H(+)
- (2R)-3-sulfolactate dehydrogenase (NADP(+)). (2R)-3-sulfolactate + NADP(+) = 3-sulfopyruvate + NADPH + H(+)
- dTDP-6-deoxy-L-talose 4-dehydrogenase (NAD(+)). dTDP-6-deoxy-beta-L-talose + NAD(+) = dTDP-4-dehydro-beta-L-rhamnose + NADH + H(+)
- 1-deoxy-11beta-hydroxypentalenate dehydrogenase. 1-deoxy-11beta-hydroxypentalenate + NAD(+) = 1-deoxy-11-oxopentalenate + NADH + H(+)
- CDP-abequose synthase. CDP-alpha-D-abequose + NADP(+) = CDP-4-dehydro-3,6-dideoxy-alpha-D-glucose + NADPH + H(+)
- CDP-paratose synthase. CDP-alpha-D-paratose + NADP(+) = CDP-4-dehydro-3,6-dideoxy-alpha-D-glucose + NADPH + H(+)
- phosphogluconate dehydrogenase (NAD(+)-dependent, decarboxylating). 6-phospho-D-gluconate + NAD(+) = D-ribulose 5-phosphate + CO2 + NADH
- dTDP-6-deoxy-L-talose 4-dehydrogenase [NAD(P)(+)]. (1) dTDP-6-deoxy-beta-L-talose + NADP(+) = dTDP-4-dehydro-beta-L-rhamnose + NADPH + H(+). (2) dTDP-6-deoxy-beta-L-talose + NAD(+) = dTDP-4-dehydro-beta-L-rhamnose + NADH + H(+)
- D-2-hydroxyacid dehydrogenase (NAD(+)). a (2R)-2-hydroxycarboxylate + NAD(+) = a 2-oxocarboxylate + NADH + H(+)
- 2,5-didehydrogluconate reductase (2-dehydro-L-gulonate-forming). 2-dehydro-L-idonate + NADP(+) = 2,5-didehydro-D-gluconate + NADPH + H(+)
- geraniol dehydrogenase (NAD(+)). (2E)-geraniol + NAD(+) = (2E)-geranial + NADH + H(+)
- (3R)-2'-hydroxyisoflavanone reductase. a (3R,4R)-4,2'-dihydroxyisoflavan + NADP(+) = a (3R)-2'-hydroxyisoflavanone + NADPH + H(+)
- norsolorinic acid ketoreductase. (1'S)-averantin + NADP(+) = norsolorinic acid + NADPH + H(+)
- ureidoglycolate dehydrogenase (NAD(+)). (S)-ureidoglycolate + NAD(+) = N-carbamoyl-2-oxoglycine + NADH + H(+)
- phosphogluconate dehydrogenase [NAD(P)(+)-dependent, decarboxylating]. (1) 6-phospho-D-gluconate + NAD(+) = D-ribulose 5-phosphate + CO2 + NADH. (2) 6-phospho-D-gluconate + NADP(+) = D-ribulose 5-phosphate + CO2 + NADPH
- 5'-hydroxyaverantin dehydrogenase. (1) (1'S,5'S)-5'-hydroxyaverantin + NAD(+) = (S)-5'-oxoaverantin + NADH + H(+). (2) (1'S,5'R)-5'-hydroxyaverantin + NAD(+) = (S)-5'-oxoaverantin + NADH + 2 H(+)
- versiconal hemiacetal acetate reductase. (1) (2S)-versicolorone + NADP(+) = 1'-hydroxyversicolorone + NADPH + H(+). (2) (3S)-versiconol acetate + NADP(+) = (2S,3S)-versiconal hemiacetal acetate + NADPH + H(+). (3) (S)-versiconol + NADP(+) = (2S-3S)-versiconal hemiacetal + NADPH + H(+)
- farnesol dehydrogenase (NAD(+)). (2E,6E)-farnesol + NAD(+) = (2E,6E)-farnesal + NADH + H(+)
- 2'-dehydrokanamycin reductase. 2'-dehydrokanamycin A + NADPH + H(+) = kanamycin A + NADP(+)
- GDP-L-colitose synthase. (1) GDP-beta-L-colitose + NADP(+) = GDP-4-dehydro-3,6-dideoxy-alpha-D-mannose + NADPH + H(+). (2) GDP-beta-L-colitose + NAD(+) = GDP-4-dehydro-3,6-dideoxy-alpha-D-mannose + NADH + H(+)
- 3alpha-hydroxysteroid 3-dehydrogenase. (1) a 3alpha-hydroxysteroid + NADP(+) = a 3-oxosteroid + NADPH + H(+). (2) a 3alpha-hydroxysteroid + NAD(+) = a 3-oxosteroid + NADH + H(+)
- 2-dehydropantolactone reductase. (R)-pantolactone + NADP(+) = 2-dehydropantolactone + NADPH + H(+)
- aldose 1-dehydrogenase [NAD(P)(+)]. (1) an aldopyranose + NADP(+) = aldono-1,5-lactone + NADPH + H(+). (2) an aldopyranose + NAD(+) = aldono-1,5-lactone + NADH + H(+)
- glucose/galactose 1-dehydrogenase. (1) D-glucose + NADP(+) = D-glucono-1,5-lactone + NADPH + H(+). (2) D-galactose + NADP(+) = D-galactono-1,5-lactone + NADPH + H(+)
- glucose-6-phosphate 3-dehydrogenase. D-glucose 6-phosphate + NAD(+) = 3-dehydro-D-glucose 6-phosphate + NADH + H(+)
- aklaviketone reductase. aklavinone + NADP(+) = aklaviketone + NADPH + 2 H(+)
- glucose-6-phosphate dehydrogenase [NAD(P)(+)]. (1) D-glucose 6-phosphate + NADP(+) = 6-phospho-D-glucono-1,5-lactone + NADPH + H(+). (2) D-glucose 6-phosphate + NAD(+) = 6-phospho-D-glucono-1,5-lactone + NADH + H(+)
- dTDP-4-dehydro-6-deoxy-alpha-D-gulose 4-ketoreductase. (1) dTDP-6-deoxy-alpha-D-allose + NAD(+) = dTDP-4-dehydro-6-deoxy-alpha-D-allose + NADH + H(+). (2) dTDP-6-deoxy-alpha-D-allose + NADP(+) = dTDP-4-dehydro-6-deoxy-alpha-D-allose + NADPH + H(+)
- D-galacturonate reductase. L-galactonate + NADP(+) = aldehydo-D-galacturonate + NADPH + H(+)
- L-idonate 5-dehydrogenase (NAD(+)). L-idonate + NAD(+) = 5-dehydro-D-gluconate + NADH + H(+)
- UDP-2-acetamido-2,6-beta-L-arabino-hexul-4-ose reductase. (1) UDP-2-acetamido-2,6-dideoxy-beta-L-arabino-hex-4-ulose + NADPH + H(+) = UDP-2-acetamido-2,6-dideoxy-beta-L-talose + NADP(+). (2) UDP-2-acetamido-2,6-dideoxy-beta-L-arabino-hex-4-ulose + NADH + H(+) = UDP-2-acetamido-2,6-dideoxy-beta-L-talose + NAD(+)
- 6-hydroxycyclohex-1-ene-1-carbonyl-CoA dehydrogenase. 6-hydroxycyclohex-1-ene-1-carbonyl-CoA + NAD(+) = 6-oxocyclohex-1-ene-1-carbonyl-CoA + NADH + H(+)
- D-chiro-inositol 1-dehydrogenase. 1D-chiro-inositol + NAD(+) = scyllo-inosine + NADH + H(+)
- scyllo-inositol 2-dehydrogenase (NAD(+)). scyllo-inositol + NAD(+) = scyllo-inosose + NADH + H(+)
- scyllo-inositol 2-dehydrogenase (NADP(+)). scyllo-inositol + NADP(+) = scyllo-inosose + NADPH + H(+)
- D/L-glyceraldehyde reductase. (1) glycerol + NADP(+) = L-glyceraldehyde + NADPH + H(+). (2) glycerol + NADP(+) = D-glyceraldehyde + NADPH + H(+)
- sulfolactaldehyde 3-reductase. (2S)-3-sulfopropanediol + NAD(+) = (2S)-3-sulfolactaldehyde + NADH + H(+)
- UDP-N-acetylglucosamine 3-dehydrogenase. UDP-N-acetyl-alpha-D-glucosamine + NAD(+) = UDP-2-acetamido-3-dehydro-2-deoxy-alpha-D-glucopyranose + NADH + H(+)
- L-2-hydroxycarboxylate dehydrogenase [NAD(P)(+)]. (1) a (2S)-2-hydroxycarboxylate + NAD(+) = a 2-oxocarboxylate + NADH + H(+). (2) a (2S)-2-hydroxycarboxylate + NADP(+) = a 2-oxocarboxylate + NADPH + H(+)
- L-arabinose 1-dehydrogenase [NAD(P)(+)]. (1) alpha-L-arabinopyanose + NAD(+) = L-arabinono-1,4-lactone + NADH + H(+). (2) alpha-L-arabinopyanose + NADP(+) = L-arabinono-1,4-lactone + NADPH + H(+)
- L-rhamnose 1-dehydrogenase (NADP(+)). L-rhamnofuranose + NADP(+) = L-rhamnono-1,4-lactone + NADPH + H(+)
- L-rhamnose 1-dehydrogenase [NAD(P)(+)]. (1) L-rhamnofuranose + NAD(+) = L-rhamnono-1,4-lactone + NADH + H(+). (2) L-rhamnofuranose + NADP(+) = L-rhamnono-1,4-lactone + NADPH + H(+)
- (R)-mandelate dehydrogenase. (R)-mandelate + NAD(+) = phenylglyoxylate + NADH + H(+)
- L-gulonate 5-dehydrogenase. L-gulonate + NAD(+) = keto-D-fructuronate + NADH + H(+)
- 3-hydroxy acid dehydrogenase. L-allo-threonine + NADP(+) = aminoacetone + CO2 + NADPH
- ketol-acid reductoisomerase (NAD(+)). (2R)-2,3-dihydroxy-3-methylbutanoate + NAD(+) = (2S)-2-acetolactate + NADH + H(+)
- ketol-acid reductoisomerase [NAD(P)(+)]. (1) (2R)-2,3-dihydroxy-3-methylbutanoate + NAD(+) = (2S)-2-acetolactate + NADH + H(+). (2) (2R)-2,3-dihydroxy-3-methylbutanoate + NADP(+) = (2S)-2-acetolactate + NADPH + H(+)
- dTDP-3,4-didehydro-2,6-dideoxy-alpha-D-glucose 3-reductase. dTDP-4-dehydro-2,6-dideoxy-alpha-D-glucose + NADP(+) = dTDP-3,4-didehydro-2,6-dideoxy-alpha-D-glucose + NADPH + H(+)
- dihydroanticapsin 7-dehydrogenase. L-dihydroanticapsin + NAD(+) = L-anticapsin + NADH + H(+)
- ipsdienol dehydrogenase. (1) (4R)-ipsdienol + NADP(+) = ipsdienone + NADPH + H(+). (2) (4R)-ipsdienol + NAD(+) = ipsdienone + NADH + H(+)
- L-serine 3-dehydrogenase (NAD(+)). L-serine + NAD(+) = aminoacetaldehyde + CO2 + NADH
- glucose-6-phosphate dehydrogenase (NAD(+)). D-glucose 6-phosphate + NAD(+) = 6-phospho-D-glucono-1,5-lactone + NADH + H(+)
- 2-dehydro-3-deoxy-L-galactonate 5-dehydrogenase. 2-dehydro-3-deoxy-L-galactonate + NAD(+) = 3-deoxy-D-glycero-2,5-hexodiulosonate + NADH + H(+)
- sulfoquinovose 1-dehydrogenase. 6-sulfo-D-quinovose + NAD(+) = 6-deoxy-6-sulfo-D-glucono-1,5-lactone + NADH + H(+)
- 3beta-hydroxycholanate 3-dehydrogenase (NAD(+)). 3-oxo-5beta-cholan-24-oate + NADH + H(+) = isolithocholate + NAD(+)
- 3alpha-hydroxycholanate dehydrogenase (NADP(+)). lithocholate + NADP(+) = 3-oxo-5beta-cholan-24-oate + NADPH + H(+)
- 3beta-hydroxycholanate 3-dehydrogenase (NADP(+)). 3-oxo-5beta-cholan-24-oate + NADPH + H(+) = isolithocholate + NADP(+)
- aurachin B dehydrogenase. aurachin B + NAD(+) + H2O = 4-hydroxy-2-methyl-3-oxo-4-[(2E,6E)-farnesyl]-3,4-dihydroquinoline 1-oxide + NADH
- 3alpha-hydroxybile acid CoA 3-dehydrogenase. a 3alpha-hydroxy bile acid CoA + NAD(+) = a 3-oxo bile acid CoA + NADH + H(+)
- bacteriochlorophyllide-a dehydrogenase. (1) 3-deacetyl-3-(1-hydroxyethyl)bacteriochlorophyllide a + NAD(+) = bacteriochlorophyllide a + NADH + H(+). (2) 3-devinyl-3-(1-hydroxyethyl)chlorophyllide a + NAD(+) = 3-acetyl-3-devinylchlorophyllide a + NADH + H(+)
- beta-methylindole-3-pyruvate reductase. (2S,3R)-2-hydroxy-3-(indol-3-yl)butanoate + NAD(+) = (R)-3-(indol-3-yl)-2-oxobutanoate + NADH + H(+)
- 2-glutathionyl-2-methylbut-3-en-1-ol dehydrogenase. 2-glutathionyl-2-methylbut-3-en-1-ol + 2 NAD(+) + H2O = 2-glutathionyl-2-methylbut-3-enoate + 2 NADH + 3 H(+)
- 2-oxoglutarate reductase. (R)-2-hydroxyglutarate + NAD(+) = 2-oxoglutarate + NADH + H(+)
- 2-methyl-1,2-propanediol dehydrogenase. 2-methylpropane-1,2-diol + NAD(+) = 2-hydroxy-2-methylpropanal + NADH + H(+)
- 2-dehydro-3-deoxy-L-rhamnonate dehydrogenase (NAD(+)). 2-dehydro-3-deoxy-L-rhamnonate + NAD(+) = 2,4-didehydro-3-deoxy-L-rhamnonate + NADH + H(+)
- D-erythritol 1-phosphate dehydrogenase. D-erythritol 1-phosphate + NADP(+) = D-erythrulose 1-phosphate + NADPH + H(+)
- D-threitol dehydrogenase (NAD(+)). D-threitol + NAD(+) = D-erythrulose + NADH + H(+)
- tetrachlorobenzoquinone reductase. 2,3,5,6-tetrachlorohydroquinone + NAD(+) + H(+) = 2,3,5,6-tetrachloro-1,4-benzoquinone + NADH
- ribitol-5-phosphate 2-dehydrogenase (NADP(+)). D-ribitol 5-phosphate + NADP(+) = D-ribulose 5-phosphate + NADPH + H(+)
- galactitol 2-dehydrogenase (L-tagatose-forming). galactitol + NAD(+) = keto-L-tagatose + NADH + H(+)
- D-altritol 5-dehydrogenase. D-altritol + NAD(+) = keto-D-tagatose + NADH + H(+)
- 4-phospho-D-threonate 3-dehydrogenase. 4-O-phospho-D-threonate + NAD(+) = dihydroxyacetone phosphate + CO2 + NADH
- 4-phospho-D-erythronate 3-dehydrogenase. 4-phospho-D-erythronate + NAD(+) = dihydroxyacetone phosphate + CO2 + NADH
- D-erythronate 2-dehydrogenase. D-erythronate + NAD(+) = 2-dehydro-D-erythronate + NADH + H(+)
- L-threonate 2-dehydrogenase. L-threonate + NAD(+) = 2-dehydro-L-erythronate + NADH + H(+)
- 2-alkyl-3-oxoalkanoate reductase. a (2R,3S)-2-alkyl-3-hydroxyalkanoate + NADP(+) = an (R)-2-alkyl-3-oxoalkanoate + NADPH + H(+)
- A-factor type gamma-butyrolactone 1'-reductase (1S-forming). a (3R,4R)-3-[(1S)-1-hydroxyalkyl]-4-(hydroxymethyl)oxolan-2-one + NADP(+) = a (3R,4R)-3-alkanoyl-4-(hydroxymethyl)oxolan-2-one + NADPH + H(+)
- L-galactonate 5-dehydrogenase. L-galactonate + NAD(+) = keto-D-tagaturonate + NADH + H(+)
- noscapine synthase. narcotine hemiacetal + NAD(+) = noscapine + NADH + H(+)
- isopyridoxal dehydrogenase (5-pyridoxolactone-forming). isopyridoxal + NAD(+) = 5-pyridoxolactone + NADH + H(+)
- 3beta-hydroxysteroid-4beta-carboxylate 3-dehydrogenase (decarboxylating). (1) a 3beta-hydroxy-4alpha-methylsteroid-4beta-carboxylate + NAD(+) = a 4alpha-methyl-3-oxosteroid + CO2 + NADH. (2) a 3beta-hydroxy-4alpha-methylsteroid-4beta-carboxylate + NADP(+) = a 4alpha-methyl-3-oxosteroid + CO2 + NADPH
- plant 3beta-hydroxysteroid-4alpha-carboxylate 3-dehydrogenase (decarboxylating). a 3beta-hydroxysteroid-4alpha-carboxylate + NAD(+) = a 3-oxosteroid + CO2 + NADH
- nepetalactol dehydrogenase. (1) cis-cis-nepetalactol + NAD(+) = cis-cis-nepetalactone + NADH + H(+). (2) cis-trans-nepetalactol + NAD(+) = cis-trans-nepetalactone + NADH + H(+)
- D-apiose dehydrogenase. D-apiofuranose + NAD(+) = D-apionolactone + NADH + H(+)
- D-apionate oxidoisomerase. D-apionate + NAD(+) = 3-oxoisoapionate + NADH + H(+)
- pseudoephedrine dehydrogenase. (1S,2S)-pseudoephedrine + NAD(+) = (S)-2-methylamino-1-phenylpropan-1-one + NADH + H(+)
- (1R,2S)-ephedrine 1-dehydrogenase. (1R,2S)-ephedrine + NAD(+) = (S)-2-methylamino-1-phenylpropan-1-one + NADH + H(+)
- D-xylose 1-dehydrogenase (NADP(+), D-xylono-1,4-lactone-forming). D-xylofuranose + NADP(+) = D-xylono-1,4-lactone + NADPH + H(+)
- levoglucosan dehydrogenase. levoglucosan + NAD(+) = 3-dehydrolevoglucosan + NADH + H(+)
- UDP-N-acetyl-alpha-D-quinovosamine dehydrogenase. (1) UDP-N-acetyl-alpha-D-quinovosamine + NADP(+) = UDP-2-acetamido-2,6-dideoxy-alpha-D-xylo-hex-4-ulose + NADPH + H(+). (2) UDP-N-acetyl-alpha-D-quinovosamine + NAD(+) = UDP-2-acetamido-2,6-dideoxy-alpha-D-xylo-hex-4-ulose + NADH + H(+)
- D-arabinose 1-dehydrogenase (NADP(+)). D-arabinose + NADP(+) = D-arabinono-1,4-lactone + NADPH + H(+)
- 4-methylthio 2-oxobutanoate reductase (NADH). (2R)-2-hydroxy-4-(methylsulfanyl)butanoate + NAD(+) = 4-methylsulfanyl-2-oxobutanoate + NADH + H(+)
- (2S)-[(R)-hydroxy(phenyl)methyl]succinyl-CoA dehydrogenase. (2S)-[(R)-hydroxy(phenyl)methyl]succinyl-CoA + NAD(+) = (S)-2-benzoylsuccinyl-CoA + NADH + H(+)
- D-xylose reductase (NADH). xylitol + NAD(+) = D-xylose + NADH + H(+)
- D-xylose reductase (NADPH). xylitol + NADP(+) = D-xylose + NADPH + H(+)
- 6-dehydroglucose reductase. D-glucose + NADP(+) = 6-dehydro-D-glucose + NADPH + H(+)
- sulfoacetaldehyde reductase (NADH). 2-hydroxyethane-1-sulfonate + NAD(+) = sulfoacetaldehyde + NADH + H(+)
- 2-dehydro-3-deoxy-L-fuconate 4-dehydrogenase. 2-dehydro-3-deoxy-L-fuconate + NAD(+) = 2,4-didehydro-3-deoxy-L-rhamnonate + NADH + H(+)
- L-fucose dehydrogenase. beta-L-fucose + NADP(+) = L-fucono-1,5-lactone + NADPH + H(+)
- lactate dehydrogenase (NAD(+),ferredoxin). lactate + 2 reduced [2Fe-2S]-[ferredoxin] + 2 NAD(+) = 2 oxidized [2Fe-2S]-[ferredoxin] + pyruvate + 2 NADH
- 5-dehydrofumagillol 5-reductase. fumagillol + NADP(+) = 5-dehydrofumagillol + NADPH + H(+)
- cis-4-hydroxycyclohexanecarboxylate dehydrogenase. cis-4-hydroxycyclohexane-1-carboxylate + NAD(+) = 4-oxocyclohexane-1-carboxylate + NADH + H(+)
- 17-dehydrostemmadenine reductase. 15alpha-stemmadenine + NADP(+) = 17-dehydrostemmadenine + NADPH + 2 H(+)
- rhazimal reductase. rhazimol + NADP(+) = rhazimal + NADPH + 2 H(+)
- polyprenol dehydrogenase [NAD(P)H]. (1) a di-trans,poly-cis-polyprenol + NAD(+) = a di-trans,poly-cis-polyprenal + NADH + H(+). (2) a di-trans,poly-cis-polyprenol + NADP(+) = a di-trans,poly-cis-polyprenal + NADPH + H(+). (3) a di-trans,poly-cis-dolichol + NADP(+) = a di-trans,poly-cis-dolichal + NADPH + H(+). (4) a di-trans,poly-cis-dolichol + NAD(+) = a di-trans,poly-cis-dolichal + NADH + H(+)
- 20beta-hydroxysteroid dehydrogenase. 20beta-dihydrocortisol + NAD(+) = cortisol + NADH + H(+)
- questin reductase. questin hydroquinone + NADP(+) = questin + NADPH + 2 H(+)
- sulfofucose 1-dehydrogenase. 6-sulfo-D-fucose + NAD(+) = 6-deoxy-6-sulfo-D-galactono-1,5-lactone + NADH + H(+)
- Transferred entry: 1.1.1.305 (UDP-glucuronic acid oxidase (UDP-4-keto-hexauronic acid decarboxylating))
- Transferred entry: 1.1.1.300 (NADP-retinol dehydrogenase)
- Transferred entry: 1.1.1.336 (UDP-N-acetyl-D-mannosamine dehydrogenase)
- (-)-trans-carveol dehydrogenase. (1) (1S,5R)-carveol + NAD(+) = (R)-carvone + NADH + H(+). (2) (1S,5S)-carveol + NAD(+) = (S)-carvone + NADH + H(+)
- 3-methylmalate dehydrogenase. (2R,3S)-3-methylmalate + NAD(+) = 2-oxobutanoate + CO2 + NADH
- Transferred entry: 1.1.1.369 (D-chiro-inositol 1-dehydrogenase)
- Transferred entry: 1.1.1.320 (benzil reductase [(S)-benzoin forming])
- Transferred entry: 1.1.1.366 (L-idonate 5-dehydrogenase (NAD(+)))
- Transferred entry: 1.1.1.365 (D-galacturonate reductase)
- Transferred entry: 1.1.1.301 (D-arabitol-phosphate dehydrogenase)
- succinic semialdehyde reductase. 4-hydroxybutanoate + NADP(+) = succinate semialdehyde + NADPH + H(+)
- (3R)-hydroxyacyl-CoA dehydrogenase. a (3R)-3-hydroxyacyl-CoA + NAD(+) = a 3-oxoacyl-CoA + NADH + H(+)
- Transferred entry: 1.1.1.330 (very-long-chain 3-oxoacyl-CoA reductase)
- Transferred entry: 1.1.1.347 (geraniol dehydrogenase (NAD(+)))

These make up enzyme class EC 1.1.1.-: Oxidoreductases > Acting on the CH-OH group of donors > With NAD(+) or NADP(+) as acceptor. (part 2 of 2)
